MNXR200539: reaction in the MetaNetX namespace

Reaction: (E)-4-coumarate (MNXM1370019) + NAD(P) (MNXM137) + N2 (MNXM51036) = 3-diazocoumarate (MNXM1560152) + NAD(P)H (MNXM162231)
Not balanced or not checked.
Compounds:
- (E)-4-coumarate (MNXM1370019; chebi:12876), C9H7O3, charge -1, SMILES O=C([O-])/C=C/C1=CC=C(O)C=C1
- NAD(P) (MNXM137; metacycM:NAD-P-OR-NOP), C21H25N7O14P2*, charge -1, SMILES [*]O[C@@H]1[C@H](O)[C@@H](COP(=O)([O-])OP(=O)([O-])OC[C@H]2O[C@@H]([N+]3=CC=CC(C(N)=O)=C3)[C@H](O)[C@@H]2O)O[C@H]1N1C=NC2=C(N)N=CN=C21
- N2 (MNXM51036; chebi:17997), N2, charge 0, SMILES N#N
- 3-diazocoumarate (MNXM1560152; metacycM:CPD-26646), C9H5N2O3, charge -1, SMILES [N-]=[N+]=C1C=C(/C=C/C(=O)[O-])C=CC1=O
- NAD(P)H (MNXM162231; metacycM:NADH-P-OR-NOP), C21H26N7O14P2*, charge -2, SMILES [*]O[C@@H]1[C@H](O)[C@@H](COP(=O)([O-])OP(=O)([O-])OC[C@H]2O[C@@H](N3C=CCC(C(N)=O)=C3)[C@H](O)[C@@H]2O)O[C@H]1N1C=NC2=C1N=CN=C2N

The same reaction in each source database:
- MetaCyc RXN-24104: 4-coumarate + N2 + NAD(P)+ <= 3-diazocoumarate + NAD(P)H + H+
